MNXR173058: 3-carboxyethylcatechol 2,3-dioxygenase

Reaction: H(+) + (2E)-3-(2,3-dihydroxyphenyl)prop-2-enoate + O2 = 2-hydroxy-6-oxonona-2,4,7-trienedioic acid
Mass and charge balanced.
Compounds:
- H(+) (MNXM1; mnx:PROTON), H, charge 1, SMILES [H+]
- (2E)-3-(2,3-dihydroxyphenyl)prop-2-enoate (MNXM726801; chebi:58642), C9H7O4, charge -1, SMILES O=C([O-])/C=C/C1=C(O)C(O)=CC=C1
- O2 (MNXM735438; chebi:15379), O2, charge 0, SMILES O=O
- 2-hydroxy-6-oxonona-2,4,7-trienedioic acid (MNXM726882; chebi:31082), C9H8O6, charge 0, SMILES O=C(O)C=CC(=O)C=CC=C(O)C(=O)O
EC numbers: 1.13.11.16 (3-carboxyethylcatechol 2,3-dioxygenase)

The same reaction in each source database:
- SABIO-RK 6363: O2 + trans-2,3-Dihydroxycinnamate = 2-Hydroxy-6-ketononatrienedioate
